Type: peptide

Targets:
GAL1 receptor [GALR1] (agonist; pKi 9.6; human)
GAL2 receptor [GALR2] (agonist; pKi 8.2; human)
GAL3 receptor [GALR3] (agonist; pKi 7.3; human)

Ligand: M617